A lipid-related gene of Arabidopsis thaliana (LIPID MAPS Proteome Database).

Summary: Encodes a lipase that hydrolyzes phosphatidylcholine, glycolipids as well as triacylglycerols.
GO function: hydrolase activity (IEA)
GO process: lipid metabolic process (IEA)
Domains: Alpha/Beta hydrolase fold; Fungal lipase-like domain

Name of this entry: AT2G30550, phospholipase A1-Igamma2 (Arabidopsis thaliana).